Model of Adiponectin up-regulation of ABCA1 and cellular cholesterol efflux
Adiponectin upregulates ABCA1 expression through liver X receptor alpha signaling pathway in RAW 264.7 macrophages. Bin Liang, et al. Int J Clin Exp Pathol. 2015;8(1):450-457. PMC4348878, F4

Model of Adiponectin up-regulation of ABCA1 and cellular cholesterol efflux. Adiponectin treatment in RAW 264.7 macrophages increases the expression of LXRα which then upregulates ABCA1 expression, leading to increased cellular cholesterol efflux. FC is free cholesterol.

Candidate Homo sapiens genes, from OCR of the figure and alias matching: ADIPOQ, NR1H3, ABCA1
